Pathway: UMP biosynthesis via salvage pathway
Organism: Brucella melitensis biotype 2 (strain ATCC 23457)

Class: Pyrimidine metabolism

Sub-pathway: UMP from uracil
Step 1 of 1: Uracil phosphoribosyltransferase, gene upp (BMEA_B1054), UniProt C0RMK4, EC 2.4.2.9
  UMP + diphosphate = 5-phospho-alpha-D-ribose 1-diphosphate + uracil [RHEA:13017]
  Cofactors: Mg(2+)
  Regulation: Allosterically activated by GTP.
  Function: Catalyzes the conversion of uracil and 5-phospho-alpha-D-ribose 1-diphosphate (PRPP) to UMP and diphosphate.
  Evidence for the pathway: by sequence model
